Pyruvate Metabolism in an organism that the file does not name
Subsystem of OptFlux repository model iCce806, a genome-scale metabolic model of an organism that the file does not name. It holds 14 reactions and 16 genes.

reaction | equation | compartment | EC | gene rule | PMID
r_LDH_L: L lactate dehydrogenase | L Lactate + NAD+ <=> H+ + Nicotinamide adenine dinucleotide reduced + Pyruvate | cytosol | 1.1.1.27 | cce_5187 | -
r_LDH_D: D lactate dehydrogenase | D Lactate + NAD+ <=> H+ + Nicotinamide adenine dinucleotide reduced + Pyruvate | cytosol | 1.1.1.28 | cce_1601 | -
r_PYRDC: pyruvate_decarboxylase | H+ + Pyruvate => Acetaldehyde + CO2 | cytosol | 4.1.1.1 | (cce_4913) or (cce_3766) | -
r_ME1X: malic enzyme NAD | L Malate + NAD+ => CO2 + Nicotinamide adenine dinucleotide reduced + Pyruvate | cytosol | 1.1.1.38 | cce_3246 | -
r_ME2: malic enzyme NADP | L Malate + NADP+ => CO2 + Nicotinamide adenine dinucleotide phosphate reduced + Pyruvate | cytosol | 1.1.1.40 | cce_4356 | -
r_ACKR: acetate_kinase | Acetate + ATP <=> Acetyl phosphate + ADP | cytosol | 2.7.2.1 | (cce_0800) or (cce_5183) | -
r_ACYP: acetylphosphatase | Acetyl phosphate + H2O => Acetate + H+ + Phosphate | cytosol | 3.6.1.7 | cce_4160 | -
r_ACS: acetyl CoA synthetase | Acetate + ATP + CoA => Acetyl CoA + AMP + Diphosphate | cytosol | 6.2.1.1 | cce_2016 | -
r_HCITS: homocitrate_synthase | Acetyl CoA + 2 Oxoglutarate + H2O => CoA + H+ + Homocitrate | cytosol | 4.1.3.21 | cce_0549 | -
r_PTAR: phosphotransacetylase | Acetyl CoA + Phosphate <=> Acetyl phosphate + CoA | cytosol | 2.3.1.8 | cce_3096 | -
r_GLYOX: hydroxyacylglutathione_hydrolase | H2O + R S Lactoylglutathione => Reduced glutathione + H+ + D Lactate | cytosol | 3.1.2.6 | cce_1190 | -
r_LGTHL: lactoylglutathione_lyase | Reduced glutathione + Methylglyoxal => R S Lactoylglutathione | cytosol | 4.4.1.5 | cce_2884 | -
r_PPC: phosphoenolpyruvate_carboxylase | CO2 + H2O + Phosphoenolpyruvate => H+ + Oxaloacetate + Phosphate | cytosol | 4.1.1.31 | cce_3822 | -
r_PPCK: phosphoenolpyruvate_carboxykinase | ATP + Oxaloacetate => ADP + CO2 + Phosphoenolpyruvate | cytosol | 4.1.1.49 | cce_0508 | -